Protoporphyrin-IX biosynthesis in Clostridium kluyveri (strain NBRC 12016)

Class: Porphyrin-containing compound metabolism

Sub-pathway: 5-aminolevulinate from L-glutamyl-tRNA(Glu)
Step 1 of 2: Glutamyl-tRNA reductase, gene hemA (CKR_0583), UniProt B9DZF9, EC 1.2.1.70
  (S)-4-amino-5-oxopentanoate + tRNA(Glu) + NADP(+) = L-glutamyl-tRNA(Glu) + NADPH + H(+) [RHEA:12344]
  Evidence for the pathway: by sequence model
Step 2 of 2: Glutamate-1-semialdehyde 2,1-aminomutase, gene hemL (CKR_0584), UniProt B9DZG0, EC 5.4.3.8
  (S)-4-amino-5-oxopentanoate = 5-aminolevulinate [RHEA:14265]
  Cofactors: pyridoxal 5'-phosphate
  Location: Cytoplasm
  Evidence for the pathway: by sequence model

Sub-pathway: coproporphyrinogen-III from 5-aminolevulinate
Step 2 of 4: Porphobilinogen deaminase, gene hemC (CKR_0640), UniProt B9DZL6, EC 2.5.1.61
  4 porphobilinogen + H2O = hydroxymethylbilane + 4 NH4(+) [RHEA:13185]
  Cofactors: dipyrromethane
  Evidence for the pathway: by sequence model
